Unknown
Signed pathway graph from Reactome. Organism: Homo sapiens.

- H+ activates or gives rise to (+) ChEBI:31697; TPN; H2O
- Indole activates or gives rise to (+) ChEBI:31697; TPN; H2O
- O2 activates or gives rise to (+) ChEBI:31697; TPN; H2O
- TPNH activates or gives rise to (+) ChEBI:31697; TPN; H2O
- Arachidonate activates or gives rise to (+) TPN; H2O
- ChEBI:37248 activates or gives rise to (+) H2O; TPN
- Retin A activates or gives rise to (+) TPN; H2O
- testosterone activates or gives rise to (+) TPN; H2O
- CYP2W1 activates or gives rise to (+) H2O
- CYP3A43 activates or gives rise to (+) H2O
- CYP4F11 activates or gives rise to (+) TPN

Genes (3): CYP2W1, CYP3A43, CYP4F11